Protein complexes predicted from mass spectrometry experiments, hu.MAP 3.0, confidence level 6 of 6 (1 is the highest)
Organism: Homo sapiens
Each line gives the genes, then the name.

VHL, ADIPOQ, OLFML2A, C1QTNF4 -> Complex 12200.1
ETHE1, ALDH5A1, FGL1, TEDC2, PHLDB1, OGFOD1 -> Complex 12201.1
CD6, GRK5, VEZF1, DZIP1L, TIFA, MYNN, CBY1 -> Complex 12202.1
PRKAB2, PRKAG1, PRKAA2, PRKAA1, RFESD, JAKMIP1, DCLRE1C, PRKAG3, PRKAG2, PRKAB1 -> Complex 12203.1
FMOD, LRRC32, CCDC181, RTN4R, TNFRSF10D -> Complex 12204.1
PDLIM1, GUCA1C, IFNAR2 -> Complex 12205.1
AIRE, CREG1, RASAL1, SH2D3A, RHCG -> Complex 12206.1
TAS1R2, ADAM2, LRRC3, TLR9 -> Complex 12207.1
CCDC154, EIF2B3 -> Complex 12208.1
GPAA1, THY1, PIGS -> Complex 12209.1
PCDH17, PCDH7, FCGR1A, FREM2, FAT4, PCDH20, PCDH19, OPA3, PCDH9, CELSR2, PCDH12, PCDHB16, CELSR3, PCDH10, PCDHGC3, PCDHGB4, PSG8, PCDHB4, PCDHB2, PCDHB1, PCDHGB7, PCDHGB6, PCDHGB5, PCDHGB3, PCDHGB2, PCDHGB1, PCDHGA11 -> Complex 12210.1
RASA1, CHD9 -> Complex 12211.1
TMEM129, SLC35E2B, KCNA2, KCNA3, KCNQ5, UTS2R -> Complex 12212.1
BRD2, PIP4K2A, AFF3, PIP4K2B, GRM3, MEX3C, PLCD3, PIP4K2C, PNISR, RTF1, NSD3 -> Complex 12214.1
CXCL8, TRIM7 -> Complex 12215.1
TRMU, MBL2, COQ4 -> Complex 12216.1
FAM107A, EPB41, CSNK1A1L, ANKRD49, ARFGAP3, FKBPL -> Complex 12217.1
ZNF432, ZNF182, WNT3, ZNF614, ZNF248, ZNF300, GALNT8, SLC9A8 -> Complex 12218.1
TIPARP, PARP11, RNF114 -> Complex 12219.1
IGFALS, WDR25, PLSCR3, AIPL1 -> Complex 12220.1
PRC1, HSF2BP -> Complex 12221.1
NEBL, TAFA5, LRRC4B -> Complex 12222.1
TTC19, INKA1 -> Complex 12223.1
LIPC, ZNF517, TTC7A -> Complex 12224.1
GPT, GPT2, GPHA2, EPHA6 -> Complex 12225.1
BRINP1, RCN2, PODN -> Complex 12226.1
WEE1, RUSC2 -> Complex 12227.1
ZFAND5, MYH11, OVCA2 -> Complex 12228.1
PJA2, DMWD, ARHGAP36, Q96JG8 -> Complex 12229.1
TSPAN5, ASPNAT, TMEM186, MIMS2, SNX25 -> Complex 12230.1
CRP, ST8SIA6 -> Complex 12231.1
NPC2, TMEM147, NANS -> Complex 12232.1
CSRP1, Q9HBA9, RWDD2A -> Complex 12233.1
CASTOR1, ZC2HC1A -> Complex 12234.1
GIPC1, APPL2, GIPC3, DOCK10, MS4A10, DOCK9, BICC1, SH3BP4, APPL1 -> Complex 12235.1
RNF41, IL23A, ENOPH1 -> Complex 12236.1
MVD, GTF2IRD2B, GTF2IRD2 -> Complex 12237.1
HMGN5, ARHGAP1, PAK2, HIBCH, ARPIN, ACO2, NLN, FTO, DCPH1 -> Complex 12238.1
CAPN8, CAPNS1, CAST, LIX1L, WNT8B, CAPNS2, THAP10 -> Complex 12239.1
ARID3C, CELA2A, PZP, ARID3B, ARID3A, CYLD -> Complex 12240.1
